furry protein family
KEGG ortholog K27804
Symbol: FRY

Diseases:
* Pan-Chung-Bellen syndrome (H02842)

Functional classification:
* KEGG Orthology (KO) > Not Included in Pathway or Brite > Unclassified: signaling and cellular processes > Signaling proteins

Genes in model organisms:
* Homo sapiens (human): FRY, FRYL
* Mus musculus (house mouse): Fry, Fryl
* Drosophila melanogaster (fruit fly): fry
* Caenorhabditis elegans (nematode): sax-2
* Saccharomyces cerevisiae (budding yeast): TAO3
* Arabidopsis thaliana (thale cress): AT5G15680
* Rattus norvegicus (rat): Fry, Fryl
* Danio rerio (zebrafish): fryl, frya, fryb
* Schizosaccharomyces pombe (fission yeast): mor2
* Oryza sativa japonica (Japanese rice): 4331247

References:
* Ikeda M et al. Furry protein promotes aurora A-mediated Polo-like kinase 1 activation. J Biol Chem 287:27670-81 (2012) doi:10.1074/jbc.M112.378968
* Hayette S et al. AF4p12, a human homologue to the furry gene of Drosophila, as a novel MLL fusion partner. Cancer Res 65:6521-5 (2005) doi:10.1158/0008-5472.CAN-05-1325
* Cong J et al. The furry gene of Drosophila is important for maintaining the integrity of cellular extensions during morphogenesis. Development 128:2793-802 (2001) doi:10.1242/dev.128.14.2793
* Du LL and Novick P. Pag1p, a novel protein associated with protein kinase Cbk1p, is required for cell morphogenesis and proliferation in Saccharomyces cerevisiae. Mol Biol Cell 13:503-14 (2002) doi:10.1091/mbc.01-07-0365
